Clorgyline
Mus musculus, Comparative Toxicogenomics Database, MeSH D003010

Clorgyline results in decreased activity of protein:
- Maoa (PMID 23009399)
- Maob (PMID 23943324)

Interactions in context:
- [Clorgyline co-treated with Selegiline] inhibits the reaction [Norepinephrine results in increased expression of ACTA2 mRNA] (PMID 34609854)
- [Clorgyline co-treated with Selegiline] inhibits the reaction [Norepinephrine results in increased expression of COL1A1 mRNA] (PMID 34609854)
- [Clorgyline co-treated with Selegiline] inhibits the reaction [Norepinephrine results in increased expression of COL3A1 mRNA] (PMID 34609854)
- [[Clorgyline results in decreased activity of MAOA protein] co-treated with [Pargyline results in decreased activity of MAOB protein]] inhibits the reaction [Resveratrol promotes the reaction [Cocaine results in increased phosphorylation of PPP1R1B protein]] (PMID 23499958)
- [[Clorgyline results in decreased activity of MAOA protein] co-treated with [Pargyline results in decreased activity of MAOB protein]] promotes the reaction [Cocaine results in increased phosphorylation of PPP1R1B protein] (PMID 23499958)
- [Clorgyline results in decreased activity of MAOA protein] which results in increased susceptibility to Methamphetamine (PMID 1905457)
- [Clorgyline co-treated with Selegiline] inhibits the reaction [Norepinephrine results in increased phosphorylation of STAT3 protein] (PMID 34609854)

Effects on cell and tissue processes:
- [Clorgyline co-treated with Selegiline] inhibits the reaction [Norepinephrine results in increased fibroblast proliferation], in Heart, Fibroblasts, Cells, Cultured (PMID 34609854)
- [Selegiline co-treated with Clorgyline] inhibits the reaction [Norepinephrine results in increased protein modification process], in Heart, Fibroblasts, Cells, Cultured (PMID 34609854)
- [Clorgyline co-treated with Selegiline] inhibits the reaction [[Norepinephrine affects reactive oxygen species metabolic process] which results in increased abundance of Reactive Oxygen Species], in Heart, Fibroblasts, Cells, Cultured (PMID 34609854)
